Organism: Gemmatimonas aurantiaca (strain DSM 14586 / JCM 11422 / NBRC 100505 / T-27)

Sub-pathway: dUMP from dCTP (dUTP route)
Step 1 of 2: dCTP deaminase, gene dcd (GAU_1663), UniProt C1A8Z5, EC 3.5.4.13
  dCTP + H2O + H(+) = dUTP + NH4(+) [RHEA:22680]
  Function: Catalyzes the deamination of dCTP to dUTP.
  Evidence for the pathway: by sequence model

Pathway: dUMP biosynthesis (pyrimidine metabolism) in Gemmatimonas aurantiaca (strain DSM 14586 / JCM 11422 / NBRC 100505 / T-27).
